Pathway figure: ROCK activation of MTRF-SRF–directed profibrotic gene expression
Paper: The Rho Kinases: Critical Mediators of Multiple Profibrotic Processes and Rational Targets for New Therapies for Pulmonary Fibrosis. Rachel S. Knipe, et al. Pharmacol Rev. 2015 Jan;67(1):103-117. PMC4279074, F3

Caption: ROCK activation of MTRF-SRF–directed profibrotic gene expression. ROCK activation has been shown to induce profibrotic gene expression through its ability to drive actin polymerization, which induces the nuclear translocation of G-actin–binding transcriptional coactivators, such as MRTF-A and MRTF-B. In this pathway, activation of G protein–coupled receptors, such as LPA1, or matrix stiffening, induces ROCK activation, which, in turn, drives G-actin polymerization into F-actin. G-Actin binds MRTF-A and MRTF-B and sequesters them in the cytoplasm. Actin polymerization into F-actin liberates G-actin–bound MRTF-A and MRTF-B, allowing their translocation to the nucleus where they transactivate SRF-dependent transcription of important profibrotic genes containing serum response elements (SREs) in their promoters, such as CTGF.
